Curated chemical-gene interactions, Comparative Toxicogenomics Database
Organism: Homo sapiens

Interactions in context:
- the compound inhibits the reaction [Heme results in decreased expression of ALAS1 protein] (PMID 21659532)

Compound: succinylacetone (MeSH C020804)
